Reaction: nitrite (MNXM107) + 3 NADH (MNXM10) + 4 H(+) (MNXM1) = ammonium hydroxide (MNXM146119) + 3 NAD(+) (MNXM8) + H2O (WATER)
Mass and charge balanced.
Compounds:
- nitrite (MNXM107; chebi:16301), NO2, charge -1, SMILES O=N[O-]
- NADH (MNXM10; chebi:57945), C21H27N7O14P2, charge -2, SMILES NC(=O)C1=CN([C@@H]2O[C@H](COP(=O)([O-])OP(=O)([O-])OC[C@H]3O[C@@H](N4C=NC5=C4N=CN=C5N)[C@H](O)[C@@H]3O)[C@@H](O)[C@H]2O)C=CC1
- H(+) (MNXM1; mnx:PROTON), H, charge 1, SMILES [H+]
- ammonium hydroxide (MNXM146119; chebi:18219), H5NO, charge 0, SMILES [H][N+]([H])([H])[H].[H][O-]
- NAD(+) (MNXM8; chebi:57540), C21H26N7O14P2, charge -1, SMILES NC(=O)C1=CC=C[N+]([C@@H]2O[C@H](COP(=O)([O-])OP(=O)([O-])OC[C@H]3O[C@@H](N4C=NC5=C4N=CN=C5N)[C@H](O)[C@@H]3O)[C@@H](O)[C@H]2O)=C1
- H2O (WATER; mnx:WATER), H2O, charge 0, SMILES [H]O[H]

The same reaction in each source database:
- BiGG: H2O H2O + 3 Nicotinamide adenine dinucleotide + Ammonium hydroxide = 4 H+ + 3 Nicotinamide adenine dinucleotide - reduced + Nitrite
- ModelSEED: 3 NADH + 4 H+ + Nitrite = H2O + 3 NAD + NH4OH
- ModelSEED: H2O + 3 NAD + NH4OH = 3 NADH + 4 H+ + Nitrite

Names: Nitrite reductase (NADH); ammonium-hydroxide:NADP+ oxidoreductase; R00787; nitrite reductase (NADH); nitrite reductase [NAD(P)H]
EC numbers: 1.7.1.4 (nitrite reductase [NAD(P)H])
Source identifiers: BiGG NTRIRx, ModelSEED rxn13808, ModelSEED rxn14028
MetaNetX MNXR102068
